Organism: Escherichia coli K-12 MG1655
General function: plasma membrane

Gene Ontology
Function: integral component of membrane; plasma membrane

Protein: Inner membrane protein YjgN (yjgN, b4257, UniProt P39338)